MNXR97630: DADP transport via ADP antiport

Reaction: ADP [side 1] + dADP [side 2] = ADP [side 2] + dADP [side 1]
Mass and charge balanced. Transport between compartments.

The same reaction in each source database:
- BiGG DNDPt12m (DADP transport via ADP antiport): ADP C10H12N5O10P2 [cytosol] + DADP C10H12N5O9P2 [mitochondrion] = DADP C10H12N5O9P2 [cytosol] + ADP C10H12N5O10P2 [mitochondrion]
- Rhea 72855: dADP(in) + ADP(out) = dADP(out) + ADP(in)
- VMH DNDPt12m: ADP [mitochondrion] + dADP [cytosol] => ADP [cytosol] + dADP [mitochondrion]
